Reaction: Hydroxylamine + Pentanamide <-> NH3 + Valerylhydroxamic acid (SABIO-RK)

Rhodococcus sp.: amidase (EC 3.5.1.4). Source: Acyl transfer activity of an amidase from Rhodococcus sp. strain R312: formation of a wide range of hydroxamic acids (PMID 9687439).
  - Pentanamide + Hydroxylamine => NH3 + Valerylhydroxamic acid; rate law Ping Pong Bi Bi; recombinant; pH 7, 22 °C; concentration(Pentanamide) 0.1 M, Km(Hydroxylamine) 0.23 M, kcat 313 s^-1, Km(Pentanamide) 0.0001 M, concentration(unknown compound) 0.00165 mg/ml, concentration(Hydroxylamine) 0.5 M